MNXR131881: IkappaB kinase

Reaction: IkB-beta + ATP = IkB-beta phosphorylated + ADP
Not balanced or not checked.
Compounds:
- IkB-beta (MNXM167980; sabiorkM:28601)
- ATP (MNXM3; chebi:30616), C10H12N5O13P3, charge -4, SMILES NC1=NC=NC2=C1N=CN2[C@@H]1O[C@H](COP(=O)([O-])OP(=O)([O-])OP(=O)([O-])[O-])[C@@H](O)[C@H]1O
- IkB-beta phosphorylated (MNXM167981; sabiorkM:28600)
- ADP (MNXM40333; chebi:456216), C10H12N5O10P2, charge -3, SMILES NC1=NC=NC2=C1N=CN2[C@@H]1O[C@H](COP(=O)([O-])OP(=O)([O-])[O-])[C@@H](O)[C@H]1O
EC numbers: 2.7.11.10 (IkappaB kinase)

The same reaction in each source database:
- SABIO-RK 13249: ATP + IkB-beta = ADP + IkB-beta phosphorylated
